A KEGG ortholog group

Pathways:
Biofilm formation - Escherichia coli (map02026)

Functional classification:
KEGG Orthology (KO) > Brite Hierarchies > Protein families: signaling and cellular processes > Secretion system
Secretion system > Extracellular nucleation-precipitation pathway > Curli assembly protein

Name of this ortholog: curli production protein
KEGG ortholog K04336
Symbol: csgC

Genes in model organisms:
Escherichia coli K-12 MG1655: csgC

References:
Barnhart MM and Chapman MR. Curli biogenesis and function. Annu Rev Microbiol 60:131-47 (2006) doi:10.1146/annurev.micro.60.080805.142106
Hammar M et al. Expression of two csg operons is required for production of fibronectin- and congo red-binding curli polymers in Escherichia coli K-12. Mol Microbiol 18:661-70 (1995) PMID:8817489
